oxo-fatty acid
==============

SwissLipids class SLM:000782294.
Parent class: Fatty acyls and derivatives
ChEBI: CHEBI:59836 
Lipid structures in the class: 8